A pathway curated in 1 organisms.

Members:
- Glutathione reductase (EC 1.8.1.7), 1 protein: 2 glutathione + NADP(+) = glutathione disulfide + NADPH + H(+)
- Maleylacetate reductase (EC 1.3.1.32), 1 protein: 3-oxoadipate + NAD(+) = maleylacetate + NADH + H(+); 3-oxoadipate + NADP(+) = maleylacetate + NADPH + H(+)

Pathway: (2,4,5-trichlorophenoxy)acetate degradation (xenobiotic degradation).
